Pathway figure: AMPK pathway in fatty liver disease
Paper: The AMPK pathway in fatty liver disease. Chunqiu Fang, et al. Front Physiol. 2022;13:970292. PMC9531345, F2
Possible Homo sapiens genes, matched automatically to the figure's text: AVP, ADH1A, ADH1B, ADH1C, ADH4, ADH5, ADH6, ADH7, ADHFE1, ALDH1A1, ALDH1A2, ALDH1A3, ALDH2, ALDH3A1, ALDH3A2, ALDH3B1, ALDH5A1, ALDH7A1, ALDH9A1, CYP2E1, PRKAA1, PRKAA2, PRKAB1, PRKAB2, PRKAG1, PRKAG2, PRKAG3, ATP8A2, APRT, MFAP1

Caption: Occurrence and development of AFLD. Alcohol metabolites, including acetaldehyde, will further damage mitochondria, reduce AMPK activity and sensitivity to AMP/ATP, and cause serious lipid accumulation. ROS, reactive oxygen species; CYP2E1, the cytochrome P4502E1; ADH, alcohol dehydrogenase; ALDH, aldehyde dehydrogenase; NADPH, reduced nicotinamide adenine dinucleotide phosphate; NAD+, oxidized nicotinamide adenine dinucleotide.
